Candidate Homo sapiens genes, from OCR of the figure and alias matching: MASP2, MASP1, C2, C5, C1S

Caption: Schematic representations demonstrating the role LdISP2 in the modulation of host response. The model illustrates that the survival of Leishmania donovani parasites inside host depends on their capacity to resist the complement attack and to modulate the host immune response by using LdISP2. In one way, Leishmania ISP2 inhibit the activation of lectin pathway by interaction with MASP2. Inhibition of MASP2 by LdISP2 results in less production of C3 and C5 convertase leading to decreased membrane attacking complex (MAC) formation. Reduced MAC formation decreases complement-mediated lysis of the parasites. In this way, the Leishmania parasites defend itself from complement-mediated attack by using LdISP2. On another way, LdISP2 inhibits utrophil elastase (NE) activity and upregulate C5aR expression. Induced expression of C5aR activates the PI3K/AKT pathway. Phosphorylation of PI3K/AKT decreases IL-12 level. L. donovani utilises theses two different strategies for its own survival by using LdISP2. The black arrow indicates the normal phenomena and the red arrow indicates the phenomena modulated by L. donovani.
Paper: Leishmania donovani Inhibitor of Serine Peptidases 2 Mediated Inhibition of Lectin Pathway and Upregulation of C5aR Signaling Promote Parasite Survival inside Host. Sudha Verma, et al. Front Immunol. 2018;9:63. PMC5796892, F11
Pathway figure: Schematic representations demonstrating the role LdISP2 in the modulation of host response
